EC 1.1.1.135: GDP-6-deoxy-D-talose 4-dehydrogenase (BRENDA)
Synonyms: GDP-4-keto-rhamnose reductase, GDP-6-deoxy-D-talose dehydrogenase, guanosine diphospho-6-deoxy-D-talose dehydrogenase, HADH2
KEGG pathways: Amino sugar and nucleotide sugar metabolism; Fructose and mannose metabolism
MetaCyc pathways: GDP-6-deoxy-D-talose biosynthesis

Protein in Homo sapiens: HSD17B10 (Q99714) [Ofman 2003]
Source tissue in Homo sapiens: fibroblast (cultured skin fibroblast) [Ofman 2003]
Variants in Homo sapiens: L122C (missence mutation found in patient with inborn error of isoleucine degradation, almost complete loss of enzyme activity) [Ofman 2003]; R130C (missence mutation found in patient with inborn error of isoleucine degradation, almost complete loss of enzyme activity) [Ofman 2003]
Subunits in Homo sapiens: x * 28000, SDS-PAGE [Ofman 2003]
Molecular weight in Homo sapiens: 28000 Da (x * 28000, SDS-PAGE) [Ofman 2003]
Application in Homo sapiens: medicine (L122C and R130C are missence mutations found in patients with inborn error of isoleucine degradation, almost complete loss of enzyme activity) [Ofman 2003]
Names used in Homo sapiens: HADH2 [Ofman 2003]

Protein in Bacteria: gram-negative motile strain GS isolated from soil [Markovitz 1964]
Natural substrates and products in Bacteria: GDP-4-dehydro-6-deoxy-D-talose + NAD(P)H => GDP-6-deoxy-D-talose + NAD(P)+ [Markovitz 1964]
Cofactors in Bacteria: NADH [Markovitz 1964]; NADPH [Markovitz 1964]
Source tissue in Bacteria: cell culture [Markovitz 1964]
Purification in Bacteria: partial [Markovitz 1964]
Names used in Bacteria: GDP-4-keto-rhamnose reductase [Markovitz 1964]

Protein in Aggregatibacter actinomycetemcomitans: expression in Escherichia coli [Maki 2003]
Substrates and products in Aggregatibacter actinomycetemcomitans: GDP-4-dehydro-6-deoxy-D-talose + NAD(P)H -> GDP-6-deoxy-D-talose + NAD(P)+ [Maki 2003]
Cofactors in Aggregatibacter actinomycetemcomitans: NAD(P)H [Maki 2003]
Application in Aggregatibacter actinomycetemcomitans: synthesis (use of enzyme for synthesis of GDP-deoxyhexoses) [Maki 2003]

Protein in Bos taurus: HSD17B10 (O02691) (enzyme is identical to 3-hydroxyacyl-CoA dehydrogenase type II) [Ofman 2003]
Source tissue in Bos taurus: liver [Ofman 2003]

References:
[Markovitz 1964] Markovitz, A. Biosynthesis of guanosine diphosphate D-rhamnose and guanosine diphosphate D-talomethylose from guanosine diphosphate alpha-D-mannose (1964), J. Biol. Chem., 239, 2091-2098.
[Ofman 2003] Ofman, R.; Ruiter, J.P.; Feenstra, M.; Duran, M.; Poll-The, B.T.; Zschocke, J.; Ensenauer, R.; Lehnert, W.; Sass, J.O.; Sperl, W.; Wanders, R.J. 2-Methyl-3-hydroxybutyryl-CoA dehydrogenase deficiency is caused by mutations in the HADH2 gene (2003), Am. J. Hum. Genet., 72, 1300-1307.
[Maki 2003] Maki, M.; Jarvinen, N.; Rabina, J.; Maaheimo, H.; Mattila, P.; Renkonen, R. Cloning and functional expression of a novel GDP-6-deoxy-D-talose synthetase from Actinobacillus actinomycetemcomitans (2003), Glycobiology, 13, 295-303.